TP53 (Homo sapiens): relations recorded in PhosphoSitePlus

TP53 has its phosphorylation controlled by AATK [PMID 15659650, 18812399, 19819244, 19933256, 21317290, 35902728]; ATM [PMID 1406679, 8327466, 9363941, 9372954, 9733514, 9733515 and 475 more]; ATR [PMID 1406679, 8327466, 9363941, 9733514, 9733515, 9744860 and 393 more]; AURKA [PMID 1406679, 7596441, 8327466, 9254608, 10644693, 10656795 and 63 more]; AURKB [PMID 15469940, 20847049, 20851891, 20959462, 22611192, 23201157 and 3 more]; BTK [PMID 1406679, 8327466, 9363941, 9733515, 9843217, 9925639 and 381 more]; CDK1 [PMID 1406679, 7596441, 8327466, 9254608, 10644693, 10656795 and 57 more]; CDK2 [PMID 1406679, 7596441, 8327466, 9254608, 10581258, 10644693 and 61 more]; CDK5 [PMID 1406679, 8327466, 9363941, 9372954, 9733515, 9744860 and 471 more]; CDK7 [PMID 1406679, 8327466, 9254608, 9315650, 9372954, 9467949 and 141 more]; CDK9 [PMID 1406679, 7596441, 8327466, 9254608, 9315650, 9372954 and 168 more]; CHEK1 [PMID 1406679, 8327466, 9254608, 9315650, 9363941, 9571186 and 427 more]; CHEK2 [PMID 1406679, 8327466, 9254608, 9315650, 9363941, 9571186 and 428 more]; CSNK1A1 [PMID 1406679, 8327466, 9363941, 9744860, 9925639, 10202145 and 145 more]; CSNK1D [PMID 8327466, 10202145, 10570149, 10606744, 10656795, 10673500 and 130 more]; CSNK2A1 [PMID 1406679, 8327466, 9254608, 9315650, 9467949, 9739174 and 222 more]; CSNK2B [PMID 1406679, 8327466, 9254608, 9315650, 9467949, 9739174 and 104 more]; DAPK1 [PMID 8327466, 10202145, 10570149, 10606744, 10656795, 10673500 and 122 more]; DAPK3 [PMID 8327466, 10202145, 10570149, 10656795, 10673500, 10673501 and 108 more]; DCAF1 [PMID 37041410]; DYRK1A [PMID 1406679, 8327466, 9363941, 9733515, 9843217, 9925639 and 381 more]; DYRK2 [PMID 10581258, 11030628, 11101524, 11300786, 11495913, 11740489 and 112 more]; EIF2AK2 [PMID 1406679, 8327466, 9254608, 9315650, 9467949, 9737981 and 110 more]; GRK2 [PMID 10933801, 11409876, 14729628, 15053879, 15116093, 16793543 and 18 more]; GRK5 [PMID 10933801, 11409876, 14729628, 15053879, 15116093, 16793543 and 18 more].
TP53 has its phosphorylation controlled by GSK3B [PMID 9315650, 9571186, 9620776, 10733583, 11007451, 11585729 and 6 more]; HIPK2 [PMID 10581258, 11030628, 11101524, 11300786, 11495913, 11740489 and 112 more]; LRRK2 [PMID 9315650, 9571186, 19819244, 26384650, 27914807]; MAPK1 [PMID 1406679, 8327466, 9363941, 9733515, 9843217, 9925639 and 400 more]; MAPK12 [PMID 9372954, 9744860, 10202145, 10581258, 10656795, 11101524 and 31 more]; MAPK14 [PMID 1406679, 8327466, 9363941, 9372954, 9733515, 9744860 and 452 more]; MAPK3 [PMID 1406679, 8327466, 9254608, 9315650, 9363941, 9467949 and 426 more]; MAPK8 [PMID 8327466, 10202145, 10570149, 10581258, 10656795, 10673500 and 117 more]; MAPK9 [PMID 8327466, 10202145, 10570149, 10581258, 10656795, 10673500 and 201 more]; MAPKAPK2 [PMID 8327466, 10202145, 10570149, 10656795, 10673500, 10673501 and 108 more]; MAPKAPK5 [PMID 1406679, 9363941, 9744860, 9925639, 10581258, 10606744 and 63 more]; NEK2 [PMID 1406679, 7596441, 8327466, 9254608, 10644693, 10656795 and 57 more]; NUAK1 [PMID 1406679, 8327466, 9254608, 9315650, 9363941, 9467949 and 426 more]; PAK4 [PMID 15469940, 20847049, 22611192, 23201157, 25691063, 27496712]; PLK3 [PMID 8327466, 10202145, 10570149, 10656795, 10673500, 10673501 and 108 more]; PRKAA1 [PMID 8327466, 9733514, 9733515, 9843217, 9925639, 10202145 and 128 more]; PRKACA [PMID 9254608, 9315650, 9571186, 9620776, 9739174, 11585729 and 7 more]; PRKCA [PMID 9254608, 9315650, 9571186, 9620776, 9739174, 10706102 and 16 more]; PRKCD [PMID 10581258, 11030628, 11101524, 11300786, 11495913, 11740489 and 112 more]; PRKDC [PMID 1406679, 8327466, 9363941, 9733515, 9744860, 9843217 and 473 more]; SMG1 [PMID 1406679, 8327466, 9363941, 9733515, 9843217, 9925639 and 381 more]; SRC [PMID 25071020]; STK11 [PMID 1406679, 8327466, 9254608, 9315650, 9363941, 9467949 and 426 more]; STK17A [PMID 8327466, 10202145, 10570149, 10656795, 10673500, 10673501 and 108 more]; TAF1 [PMID 10933801, 11409876, 14729628, 15053879, 15116093, 16793543 and 18 more].
TP53 has its phosphorylation controlled by TP53RK [PMID 1406679, 8327466, 9363941, 9733514, 9733515, 9843217 and 385 more]; VRK1 [PMID 10606744, 10673501, 10733583, 10734067, 11244509, 11258706 and 23 more].
TP53 has its state changed by ATM [PMID 1406679, 8327466, 9363941, 9372954, 9733514, 9733515 and 476 more]; ATR [PMID 1406679, 8327466, 9363941, 9733514, 9733515, 9744860 and 394 more]; AURKB [PMID 15469940, 20847049, 20851891, 20959462, 22611192, 23201157 and 3 more]; CHEK1 [PMID 1406679, 8327466, 9254608, 9315650, 9363941, 9571186 and 427 more]; EIF2AK2 [PMID 1406679, 8327466, 9254608, 9315650, 9467949, 9737981 and 110 more]; GSK3B [PMID 9315650, 9571186, 9620776, 10733583, 11007451, 11585729 and 8 more]; HIPK2 [PMID 10581258, 11030628, 11101524, 11300786, 11495913, 11511362 and 115 more]; MAPK1 [PMID 1406679, 8327466, 9363941, 9733515, 9843217, 9925639 and 401 more]; MAPK3 [PMID 1406679, 8327466, 9254608, 9315650, 9363941, 9467949 and 427 more]; MAPK8 [PMID 8327466, 10202145, 10570149, 10581258, 10656795, 10673500 and 119 more]; MAPK9 [PMID 8327466, 10202145, 10570149, 10581258, 10656795, 10673500 and 203 more]; NUAK1 [PMID 1406679, 8327466, 9254608, 9315650, 9363941, 9467949 and 426 more]; PRKAA1 [PMID 8327466, 9733514, 9733515, 9843217, 9925639, 10202145 and 134 more]; PRKCA [PMID 9254608, 9315650, 9571186, 9620776, 9739174, 10706102 and 17 more]; PRKCD [PMID 10581258, 11030628, 11101524, 11300786, 11495913, 11740489 and 115 more]; PRKDC [PMID 1406679, 8327466, 9363941, 9733515, 9744860, 9843217 and 474 more]; STK11 [PMID 1406679, 8327466, 9254608, 9315650, 9363941, 9467949 and 426 more]; STK17A [PMID 8327466, 10202145, 10570149, 10656795, 10673500, 10673501 and 111 more].